A biochemical reaction

Equation
trans,trans-Farnesyl diphosphate + H2O <=> (+)-T-Muurolol + Diphosphate

Compounds
  H2O (C00001, H2O)
  Diphosphate (C00013, H4P2O7)
  trans,trans-Farnesyl diphosphate (C00448, C15H28O7P2)
  (+)-T-Muurolol (C20184, C15H26O)

Substrate-product pairs
  trans,trans-Farnesyl diphosphate / (+)-T-Muurolol (RC02788)

Name of this reaction: (2E,6E)-farnesyl-diphosphate diphosphate-lyase [cyclizing, (+)-T-muurolol-forming]
KEGG reaction R09898

Enzymes
  (+)-T-muurolol synthase (EC 4.2.3.98)

Cross-references
  RHEA: 32014
